Organism: Leuconostoc mesenteroides subsp. mesenteroides ATCC 8293
Source: RegPrecise 3
Regulator type: RNA regulatory element
Size: 5 genes in 2 operons
Method: comparative genomics reconstruction; positions are relative to the first gene's start codon

Regulated operons:
- ribD-ribE-ribBA-ribH. Element: TTAATCTTCGGGGCA... at -259 (score 115.1). Genes: ribD (LEUM_0822): Diaminohydroxyphosphoribosylaminopyrimidine deaminase (EC 3.5.4.26) / 5-amino-6-(5-phosphoribosylamino)uracil reductase (EC 1.1.1.193); ribE (LEUM_0823): Riboflavin synthase alpha chain (EC 2.5.1.9); ribBA (LEUM_0824): 3,4-dihydroxy-2-butanone 4-phosphate synthase / GTP cyclohydrolase II (EC 3.5.4.25); ribH (LEUM_0825): 6,7-dimethyl-8-ribityllumazine synthase (EC 2.5.1.9).
- ribU. Element: ATAATAACTTCAGGG... at -236 (score 98). Genes: ribU (LEUM_1295): Substrate-specific component RibU of riboflavin ECF transporter.

Regulon: FMN regulon
Biological process: Riboflavin biosynthesis
Effector: Flavin mononucleotide
Regulator family: RF00050
Regulog: FMN - Lactobacillaceae
